SynGO synapse annotation of Slc32a1
Organism: Rattus norvegicus
Type: Gene Ontology causal activity model
Rationale: In this paper, rat VGAT protein was expressed in PC12 cells that do not exhibit endogenous expression. The protein was targeted to small vesicle populations that were then enriched by subcellular fractionation. Uptake of GABA was measured using radiolabeled (3H) GABA. Saturable uptake of GABA was observed that was significantly higher than in vesicles obtained from non-transfected cells. Uptake was inhibited by uncoupling proton gradients and by high concentrations of related amino acids serving as competitive inhibitors.. Experimental description: The rat unc-47 homologue cDNA subcloned into the plasmid expression vector pcDNA3-Amp (Invitrogen) was introduced into PC12 cells by electroporation30.

Annotated activities:
1. activity of Slc32a1 [cell fractionation, cell-based assay, over expression analysis, transport assay: PMID 9349821]
   part of: neurotransmitter loading into synaptic vesicle [PMID 9349821]

Gene products: Slc32a1